Diaminopimelate epimerase, chloroplastic (DAPF, UniProt Q9LFG2)

Organism: Arabidopsis thaliana
EC: 5.1.1.7

Function
Racemase that operates by a 'two-base' mechanism, which involves one active-site cysteine acting as a base to abstract the alpha-proton of an amino acid, while a second cysteine thiol functions as an acid to reprotonate the resulting planar carbanionic intermediate from the opposite face.

Reactions catalysed
Diaminopimelic acid => meso-diaminopimelate